Simplistic illustration of the Wnt/Beta-catenin cellular signalling pathway in an osteoblast
Biological Events in Periodontal Ligament and Alveolar Bone Associated with Application of Orthodontic Forces. L. Feller, et al. ScientificWorldJournal. 2015;2015:876509. PMC4572431, Figure 1

A simplistic illustration of the Wnt/β-catenin cellular signalling pathway in an osteoblast. Activation of the Frizzled- (Fzd-) LRP5/LRP6 receptor complex at the plasma membrane by Wnt proteins brings about accumulation of β-catenin in the cytoplasm, which then translocates to the nucleus, where it activates the LEF/TCF transcription factors, regulating expression of osteogenic genes; Sfrp suppresses Wnt activation and Dickkopf (Dkk) and sclerostin bind to LRP5 and LRP6 blocking the Wnt signalling [, ].

Possible Homo sapiens genes, matched automatically to the figure's text: FZD2, FZD10, WNT5A, WNT2, FZD3, WNT6, CTNNB1, WNT3A, WNT10B, WNT11, WNT7A, WNT8B, WNT4, WNT1, WNT9A, WNT2B, FZD5, WNT5B, FZD1, WNT9B, FZD6, FZD7, FZD8, FZD4, WNT7B, FZD9, WNT3, WNT16, WNT10A, WNT8A
